Identification of differentially expressed genes P
Widely Targeted Metabolomic Profiling Combined with Transcriptome Analysis Provides New Insights into Lipid Biosynthesis in Seed Kernels of Pinus koraiensis. Yan Li, et al. Int J Mol Sci. 2023 Aug;24(16). PMC10454069, F5

Identification of differentially expressed genes P. koraiensis seed kernel development involved in the lipid biosynthesis synthesis pathway. PDH, pyruvate dehydrogenase; ACC (BCCP), biotin carboxyl carrier protein of heteromeric acetyl-CoA carboxylase; ACC (BC), biotin carboxylase subunit of heteromeric acetyl-CoA carboxylase; ACP, acyl-carrier protein; KAS, ketoacyl-ACP synthase; HAD, 3-hydroxyacyl-CoA dehydrogenase; KAR, β-ketoacyl-ACP reductase; ENR, enoyl-ACP reductase; SAD, stearoyl-ACP reductase; FATA, acyl-ACP thioesterase A; FATB, acyl-ACP thioesterase B; LACS, long-chain acyl-CoA synthetase; GPAT, glycerol-3-phosphate acyltransferase; LPAT, lysophosphatidic acid acyltransferase; PAP, phosphatidic acid phosphatase; DGAT, diacylglycerol acyltransferase; PDAT, phospholipid: diacylglycerol acyltransferase; STERO, steroleosin; CPT, diacylglycerol cholinephosphotransferase; FAD2, fatty acid desaturase-2; FAD3, fatty acid desaturase-3. The min (green) to max (red) color scale refers to the range of gene expression levels from low to high. Samples at 130, 160, 190, 220, and 240 days of the year as test materials and labeled as S1–S5

Text mining of the figure suggests these Homo sapiens genes: PDP1, DLAT, DLD, PDHA1, PDHA2, PDHB, PDHX, HADH, MDH1, HSD17B12, NDUFAB1, CPAT1, OXSM, ACSL1, DGAT1, REG3A, ASAP2, MRPS30, PAPOLA, PDAP1, TUSC2, ASAP1, PPAT, GPAM, TMED7, LINC01194, LPA, COL1A1, CHPT1, DHDDS, FANCD2, PSMB6, YY1, DLL1, MAX
